(R)-pantothenate biosynthesis in Salmonella choleraesuis (strain SC-B67)

Class: Cofactor biosynthesis

Sub-pathway: (R)-pantoate from 3-methyl-2-oxobutanoate
Step 1 of 2: 3-methyl-2-oxobutanoate hydroxymethyltransferase, gene panB (SCH_0182), UniProt Q57T73, EC 2.1.2.11
  (6R)-5,10-methylene-5,6,7,8-tetrahydrofolate + 3-methyl-2-oxobutanoate + H2O = 2-dehydropantoate + (6S)-5,6,7,8-tetrahydrofolate [RHEA:11824]
  Cofactors: Mg(2+)
  Location: Cytoplasm
  Evidence for the pathway: by sequence model

Sub-pathway: beta-alanine from L-aspartate
Step 1 of 1: Aspartate 1-decarboxylase, gene panD (SCH_0180), UniProt Q57T75, EC 4.1.1.11
  L-aspartate + H(+) = beta-alanine + CO2 [RHEA:19497]
  Cofactors: pyruvate
  Location: Cytoplasm
  Evidence for the pathway: by sequence model

Sub-pathway: (R)-pantothenate from (R)-pantoate and beta-alanine
Step 1 of 1: Pantothenate synthetase, gene panC (SCH_0181), UniProt Q57T74, EC 6.3.2.1
  (R)-pantoate + beta-alanine + ATP = (R)-pantothenate + AMP + diphosphate + H(+) [RHEA:10912]
  Location: Cytoplasm
  Function: Catalyzes the condensation of pantoate with beta-alanine in an ATP-dependent reaction via a pantoyl-adenylate intermediate.
  Evidence for the pathway: by sequence model
